Decrease, Cell growth leads to Decrease, Growth
Key event relationship 3604, AOP-Wiki
Upstream event: Decrease, Cell growth
Downstream event: Decrease, Growth

Part of:
- Excessive reactive oxygen species leading to growth inhibition via fatty acid oxidation and reduced cell growth (AOP 600)